TCAP: pathway-derived functional interactions
Reactome functional interaction network. Organism: Homo sapiens.

- TCAP is acted on by [catalysis, same complex, shared input] MYH3, MYH6, MYH8, MYL1, MYL2, MYL3, MYL4.
- TCAP is functionally linked, without direction, to [same complex] ACTN2, ACTN3, DES, DMD, MYBPC1, MYBPC2, MYBPC3, NEB, TMOD1, TNNC1, TNNC2, TNNI1, TNNI2, TNNI3, TNNT1, TNNT2, TNNT3, TPM1, TPM2, TPM3, TPM4, TTN, VIM.